L-valine biosynthesis in Pyrobaculum aerophilum (strain ATCC 51768 / DSM 7523 / JCM 9630 / CIP 104966 / NBRC 100827 / IM2)

Class: Amino-acid biosynthesis

Sub-pathway: L-valine from pyruvate
Step 2 of 4: Ketol-acid reductoisomerase (NADP(+)), gene ilvC (PAE3298), UniProt Q8ZTE1, EC 1.1.1.86
  (2R)-2,3-dihydroxy-3-methylbutanoate + NADP(+) = (2S)-2-acetolactate + NADPH + H(+) [RHEA:22068]
  (2R,3R)-2,3-dihydroxy-3-methylpentanoate + NADP(+) = (S)-2-ethyl-2-hydroxy-3-oxobutanoate + NADPH + H(+) [RHEA:13493]
  Cofactors: Mg(2+)
  Evidence for the pathway: by sequence model
Step 3 of 4: Dihydroxy-acid dehydratase, gene ilvD (PAE0615), UniProt Q8ZYU6, EC 4.2.1.9
  (2R)-2,3-dihydroxy-3-methylbutanoate => 3-methyl-2-oxobutanoate + H2O [RHEA:24809]
  (2R,3R)-2,3-dihydroxy-3-methylpentanoate => (S)-3-methyl-2-oxopentanoate + H2O [RHEA:27694]
  Cofactors: [2Fe-2S] cluster, Mg(2+)
  Function: Functions in the biosynthesis of branched-chain amino acids. Catalyzes the dehydration of (2R,3R)-2,3-dihydroxy-3-methylpentanoate (2,3-dihydroxy-3-methylvalerate) into 2-oxo-3-methylpentanoate (2-oxo-3-methylvalerate) and of (2R)-2,3-dihydroxy-3-methylbutanoate (2,3-dihydroxyisovalerate) into 2-oxo-3-methylbutanoate (2-oxoisovalerate), the penultimate precursor to L-isoleucine and L-valine, respectively.
  Evidence for the pathway: by sequence model
